Organism: Rhizobium johnstonii (strain DSM 114642 / LMG 32736 / 3841) (Rhizobium leguminosarum bv. viciae)

Sub-pathway: GMP from guanine
Step 1 of 1: Xanthine-guanine phosphoribosyltransferase, gene gpt (RL1948), UniProt Q1MHW9, EC 2.4.2.-, 2.4.2.22
  guanine + 5-phospho-alpha-D-ribose 1-diphosphate => GMP + diphosphate [RHEA:25424]
  xanthine + 5-phospho-alpha-D-ribose 1-diphosphate => XMP + diphosphate [RHEA:10800]
  hypoxanthine + 5-phospho-alpha-D-ribose 1-diphosphate => IMP + diphosphate [RHEA:17973]
  Cofactors: Mg(2+)
  Location: Cell inner membrane; Peripheral membrane protein
  Evidence for the pathway: by sequence model

Pathway: GMP biosynthesis via salvage pathway (purine metabolism) in Rhizobium johnstonii (strain DSM 114642 / LMG 32736 / 3841) (Rhizobium leguminosarum bv. viciae).
